Sources of energy and building blocks in oxidatively stressed D
Oxidative Stress Resistance in Deinococcus radiodurans . Dea Slade, et al. Microbiol Mol Biol Rev. 2011 Mar;75(1):133-191. PMC3063356, FIG. 2

Sources of energy and building blocks in oxidatively stressed D. radiodurans. (A) Extracellular proteolysis. D. radiodurans contains many secreted proteases and ABC transporters, which provide exogenous amino acids as protein building blocks and peptides as components of manganese complexes. (B) The pentose phosphate pathway (PPP) for the conversion of glucose into dNTPs. Glucose is essential for recovery from oxidative stress; glucose-6-phosphate dehydrogenase (the marker enzyme of PPP) converts glucose into the precursors of dNTPs as DNA building blocks and, possibly, components of Mn complexes. (C) Carbohydrate and polyphosphate granules. Shown is a schematic representation of a D. radiodurans tetrad viewed by electron microscopy (based on data from reference and unpublished data from J. R. Battista). The small light granules contain carbohydrates, while the large dark circles represent polyphosphate granules. Both can be used as sources of energy, while polyphosphates also serve as a phosphate source for the synthesis of nucleic acids and, presumably, for manganese-phosphate complexes.
